MNXR144007: reaction in the MetaNetX namespace

Reaction: UDP (MNXM1102128) + H(+) (MNXM1) + cholesteryl-alpha-D-glucoside (MNXM729575) = UDP-alpha-D-glucose (MNXM1364019) + cholesterol (MNXM726122)
Mass and charge balanced.
EC numbers: 2.4.1

The same reaction in each source database:
- MetaCyc RXN-18283: UDP-alpha-D-glucose + cholesterol => cholesteryl-alpha-D-glucoside + UDP + H+
- ModelSEED rxn48397: UDP-glucose + Cholesterol = UDP + (3beta)-cholest-5-en-3-yl-alpha-D-glucopyranoside
